Curated chemical-gene interactions, Comparative Toxicogenomics Database
Organism: Homo sapiens

The compound analog results in decreased activity of protein:
- IYD (PMID 24012475)

Interactions in context:
- the compound metabolite inhibits the reaction [Thyroxine binds to ALB protein] (PMID 29283575)
- the compound inhibits the reaction [Metribolone results in increased activity of AR protein] (PMID 18324785)
- CYP2B6 protein results in increased chemical synthesis of the compound analog (PMID 23249762)
- the compound analog binds to and results in decreased activity of ESR1 protein (PMID 23603053)
- the compound analog inhibits the reaction [Estradiol analog binds to GPER1 protein] (PMID 29790728)
- the compound metabolite inhibits the reaction [Thyroxine binds to TTR protein] (PMID 29283575)

Effects on cell and tissue processes:
- the compound analog results in increased cAMP biosynthetic process, in Breast, Cell Line, Tumor (PMID 29790728)
- 4-(6-bromo-1,3-benzodioxol-5-yl)-3a,4,5,9b-3H-cyclopenta(c)quinoline inhibits the reaction [the compound analog results in increased cAMP biosynthetic process], in Breast, Cell Line, Tumor (PMID 29790728)
- the compound analog results in increased wound healing, spreading of cells, in Breast, Cell Line, Tumor (PMID 29790728)
- 4-(6-bromo-1,3-benzodioxol-5-yl)-3a,4,5,9b-3H-cyclopenta(c)quinoline inhibits the reaction [the compound analog results in increased wound healing, spreading of cells], in Breast, Cell Line, Tumor (PMID 29790728)

Compound: 2,2',4,5'-tetrabromodiphenyl ether (MeSH C572625)
